MAPK10 (mitogen-activated protein kinase 10)
Signalling relations curated in SPIKE. Organism: Homo sapiens.

- Member of: JNK (family)
- Upstream: MAD2L2 activates (+) the regulation of ELK1 by JNK by physical interaction, acting on MAPK10 [Zhang 2007, PMID 17296730]
- Interacts with: TP53 (IP) [PMID 16713569]; PLIN2 (Y2H) [PMID 18624398]; UNC119 (IP) [PMID 16169070]; JUN [PMID 19527717]; CREBBP (Y2H) [PMID 20936779]; ARRB1 (IP) [PMID 19782076, 19879840]; GTF3C1 (IP) [PMID 16169070]; ARRB2 [PMID 19782076]; KIF26A (Y2H) [PMID 20936779]